Camptothecin
Bos taurus, Comparative Toxicogenomics Database, MeSH D002166

Interactions in context:
- Ciprofloxacin promotes the reaction [Camptothecin results in decreased activity of TOP1 protein] (PMID 18191106)
- Moxifloxacin promotes the reaction [Camptothecin results in decreased activity of TOP1 protein] (PMID 18191106)
